Reaction: Hydrogen sulfide + O-Succinyl-L-serine <-> L-Cysteine + Succinate (SABIO-RK)

Schizosaccharomyces pombe: Transferring alkyl or aryl groups, other than methyl groups (EC 2.5.1), cys11 (O59701). Source: Parallel evolution of non- homologous isofunctional enzymes in methionine biosynthesis (PMID 28581482).
  - Hydrogen sulfide + O-Succinyl-L-serine => Succinate + L-Cysteine; cofactor Pyridoxal phosphate; recombinant; 25 °C; kcat/Km(O-Succinyl-L-serine) 1.2e+04 M^-1 s^-1, Km(Hydrogen sulfide) 0.00034 ± 4e-05 M, kcat 2.8 ± 0.2 s^-1, concentration(Hydrogen sulfide) 0.002 M, concentration(O-Succinyl-L-serine) 0.005 M, kcat/Km(Hydrogen sulfide) 8200 M^-1 s^-1, Km(O-Succinyl-L-serine) 0.00024 ± 1e-05 M, concentration(Pyridoxal phosphate) 2e-05 M, concentration(unknown compound) 0.002 mg/ml